Target: ELL
Organism: Homo sapiens
Identifier: P55199
Protein name: RNA polymerase II elongation factor ELL

Regulation collected from pathway and interaction resources:
EAF1 (ELL-associated factor 1) activates ELL [HINT, HPRD, SIGNOR; PMID 21729782, 33961781, 36036574, 11418481, 16006523]
EAF2 (ELL-associated factor 2) activates ELL [BioGRID, HPRD, SIGNOR; PMID 12446457, 16006523]
ATM (Serine-protein kinase ATM) acts on ELL [SPIKE; PMID 17525332]
ATR (Serine/threonine-protein kinase ATR) acts on ELL [SPIKE; PMID 18077418]
Signalling regulators without a cited paper, each acts on ELL: MTOR [HPRD, PhosphoSite, iPTMnet, phosphoELM]
EAF1 (ELL-associated factor 1) induces transcription of ELL [TRRUST; PMID 16006523]
HIF1A (Hypoxia-inducible factor 1-alpha) regulates transcription of ELL [HTRIdb; PMID 19828020]
STAT1 (Signal transducer and activator of transcription 1-alpha/beta) regulates transcription of ELL [PAZAR, ReMap, DoRothEA confidence B; PMID 17558387]
Phosphorylation at Ser309 by MTOR [HPRD, PhosphoSite, phosphoELM]
Binding partners, no direction known: ICE2 [HINT, IntAct; PMID 21729782, 22195968]; SNF8 [BioGRID, HINT, HPRD, IntAct, SPIKE; PMID 10419521, 19819239]; TFPT [HPRD, SPIKE; PMID 17395368]; TP53 [HPRD, Lit-BM-17, SPIKE; PMID 10358050, 8016121, 16713569]

Intercellular roles and location: intracellular